Pathway: biotin biosynthesis
Organism: Ilyobacter polytropus (strain ATCC 51220 / DSM 2926 / LMG 16218 / CuHBu1)

Class: Cofactor biosynthesis

Member: Malonyl-[acyl-carrier protein] O-methyltransferase 1, gene bioC1 (Ilyop_0229), UniProt E3H9W1, EC 2.1.1.197
  malonyl-[ACP] + S-adenosyl-L-methionine = malonyl-[ACP] methyl ester + S-adenosyl-L-homocysteine [RHEA:17105]
  Function: Converts the free carboxyl group of a malonyl-thioester to its methyl ester by transfer of a methyl group from S-adenosyl-L-methionine (SAM). It allows to synthesize pimeloyl-ACP via the fatty acid synthetic pathway.
  Evidence for the pathway: by sequence model
Member: Malonyl-[acyl-carrier protein] O-methyltransferase 2, gene bioC2 (Ilyop_2721), UniProt E3HCT1, EC 2.1.1.197
  malonyl-[ACP] + S-adenosyl-L-methionine = malonyl-[ACP] methyl ester + S-adenosyl-L-homocysteine [RHEA:17105]
  Evidence for the pathway: by sequence model
